DKK4 (dickkopf homolog 4 (Xenopus laevis))
Signalling relations curated in SPIKE. Organism: Homo sapiens.

Member of: DKKs (family)